EMT1 (SGD:S000006659)
Organism: Saccharomyces cerevisiae S288C
Type: Gene Ontology causal activity model

Annotated activities:
- EMT1 acts in translational elongation [PMID 9023104]
- EMT1 has triplet codon-amino acid adaptor activity [PMID 9023104]
Other statements:
- EMT1 (located in cytosol) [PMID 9023104]